ADH1C (Homo sapiens): relations recorded in KEGG
These relations were computed from reaction records, so a cited paper may support only one of the underlying steps.

ADH1C catalyses a step that follows the step catalysed by DERA; LDHD.
ADH1C catalyses a step that precedes the step catalysed by DERA; LDHD.